MNXR195743: reaction in the MetaNetX namespace

Reaction: indoxyl (MNXM1368771) = N-acetylindoxyl (MNXM1369251)
Not balanced or not checked.
Compounds:
- indoxyl (MNXM1368771; chebi:17840), C8H7NO, charge 0, SMILES OC1=CNC2=CC=CC=C12
- N-acetylindoxyl (MNXM1369251; chebi:15363), C10H9NO2, charge 0, SMILES CC(=O)N1C=C(O)C2=C1C=CC=C2

The same reaction in each source database:
- KEGG R03911: N-Acetylindoxyl <=> Indoxyl
